(GlcNAc)2 (Man)9 (P)2 (Asn)1
KEGG glycan G11896

Properties:
  Mass: 2025.6 (Asn)
  Composition: (GlcNAc)2 (Man)9 (P)2 (Asn)1

Cross-references:
  CCSD
  GlyTouCan: G23744RN
  JCGGDB: JCGG-STR029787
